Families of one transporter superfamily:

1.C.132 - The TseL Toxin (TseL) Family
8.A.178 - The Lipase Atg15 (Atg15) Family

Together, these records describe Lipase/Toxin Superfamily (Transporter Classification Database).